Pathway: L-threonine biosynthesis
Organism: Mycolicibacterium smegmatis (strain ATCC 700084 / mc(2)155) (Mycobacterium smegmatis)

Class: Amino-acid biosynthesis

Sub-pathway: L-threonine from L-aspartate
Step 4 of 5: Homoserine kinase, gene thrB (MSMEG_4955), UniProt A0R219, EC 2.7.1.39
  L-homoserine + ATP = O-phospho-L-homoserine + ADP + H(+) [RHEA:13985]
  Location: Cytoplasm
  Evidence for the pathway: by sequence model
Step 5 of 5: Threonine synthase, gene thrC (MSMEG_4956), UniProt A0R220, EC 4.2.3.1
  O-phospho-L-homoserine + H2O = L-threonine + phosphate [RHEA:10840]
  Cofactors: pyridoxal 5'-phosphate
